Nitrates (part 7 of 10)
Mus musculus, Comparative Toxicogenomics Database, MeSH D009566

- [Particulate Matter results in increased abundance of Nitrates] which results in increased expression of PCNA mRNA (PMID 35964746)
- [Particulate Matter results in increased abundance of Nitrates] which results in increased expression of PCP4L1 mRNA (PMID 35964746)
- [Particulate Matter results in increased abundance of Nitrates] which results in increased expression of PDAP1 mRNA (PMID 35964746)
- [Particulate Matter results in increased abundance of Nitrates] which results in increased expression of PDCD11 mRNA (PMID 35964746)
- [Particulate Matter results in increased abundance of Nitrates] which results in increased expression of PDCD6 mRNA (PMID 35964746)
- [Particulate Matter results in increased abundance of Nitrates] which results in increased expression of PDCD7 mRNA (PMID 35964746)
- [Particulate Matter results in increased abundance of Nitrates] which results in increased expression of PDCL mRNA (PMID 35964746)
- [Particulate Matter results in increased abundance of Nitrates] which results in increased expression of PDHA1 mRNA (PMID 35964746)
- [Particulate Matter results in increased abundance of Nitrates] which results in increased expression of PDIA4 mRNA (PMID 35964746)
- [Particulate Matter results in increased abundance of Nitrates] which results in increased expression of PDIA6 mRNA (PMID 35964746)
- [Particulate Matter results in increased abundance of Nitrates] which results in increased expression of PDLIM1 mRNA (PMID 35964746)
- [Particulate Matter results in increased abundance of Nitrates] which results in increased expression of PDLIM2 mRNA (PMID 35964746)
- [Particulate Matter results in increased abundance of Nitrates] which results in increased expression of PDLIM7 mRNA (PMID 35964746)
- [Particulate Matter results in increased abundance of Nitrates] which results in increased expression of PDRG1 mRNA (PMID 35964746)
- [Particulate Matter results in increased abundance of Nitrates] which results in increased expression of PEA15A mRNA (PMID 35964746)
- [Particulate Matter results in increased abundance of Nitrates] which results in increased expression of PEBP1 mRNA (PMID 35964746)
- [Particulate Matter results in increased abundance of Nitrates] which results in increased expression of PECAM1 mRNA (PMID 35964746)
- [Particulate Matter results in increased abundance of Nitrates] which results in increased expression of PEG13 mRNA (PMID 35964746)
- [Particulate Matter results in increased abundance of Nitrates] which results in increased expression of PELP1 mRNA (PMID 35964746)
- [Particulate Matter results in increased abundance of Nitrates] which results in increased expression of PES1 mRNA (PMID 35964746)
- [Particulate Matter results in increased abundance of Nitrates] which results in increased expression of PEX5 mRNA (PMID 35964746)
- [Particulate Matter results in increased abundance of Nitrates] which results in increased expression of PEX6 mRNA (PMID 35964746)
- [Particulate Matter results in increased abundance of Nitrates] which results in increased expression of PF4 mRNA (PMID 35964746)
- [Particulate Matter results in increased abundance of Nitrates] which results in increased expression of PFDN2 mRNA (PMID 35964746)
- [Particulate Matter results in increased abundance of Nitrates] which results in increased expression of PFKL mRNA (PMID 35964746)
- [Particulate Matter results in increased abundance of Nitrates] which results in increased expression of PFN1 mRNA (PMID 35964746)
- [Particulate Matter results in increased abundance of Nitrates] which results in increased expression of PGK1 mRNA (PMID 35964746)
- [Particulate Matter results in increased abundance of Nitrates] which results in increased expression of PGM2L1 mRNA (PMID 35964746)
- [Particulate Matter results in increased abundance of Nitrates] which results in increased expression of PGP mRNA (PMID 35964746)
- [Particulate Matter results in increased abundance of Nitrates] which results in increased expression of PGRMC2 mRNA (PMID 35964746)
- [Particulate Matter results in increased abundance of Nitrates] which results in increased expression of PHAX mRNA (PMID 35964746)
- [Particulate Matter results in increased abundance of Nitrates] which results in increased expression of PHB1 mRNA (PMID 35964746)
- [Particulate Matter results in increased abundance of Nitrates] which results in increased expression of PHB2 mRNA (PMID 35964746)
- [Particulate Matter results in increased abundance of Nitrates] which results in increased expression of PHC2 mRNA (PMID 35964746)
- [Particulate Matter results in increased abundance of Nitrates] which results in increased expression of PHF1 mRNA (PMID 35964746)
- [Particulate Matter results in increased abundance of Nitrates] which results in increased expression of PHF11B mRNA (PMID 35964746)
- [Particulate Matter results in increased abundance of Nitrates] which results in increased expression of PHF12 mRNA (PMID 35964746)
- [Particulate Matter results in increased abundance of Nitrates] which results in increased expression of PHF23 mRNA (PMID 35964746)
- [Particulate Matter results in increased abundance of Nitrates] which results in increased expression of PHF7 mRNA (PMID 35964746)
- [Particulate Matter results in increased abundance of Nitrates] which results in increased expression of PHGDH mRNA (PMID 35964746)
- [Particulate Matter results in increased abundance of Nitrates] which results in increased expression of PHLDA3 mRNA (PMID 35964746)
- [Particulate Matter results in increased abundance of Nitrates] which results in increased expression of PHRF1 mRNA (PMID 35964746)
- [Particulate Matter results in increased abundance of Nitrates] which results in increased expression of PHYH mRNA (PMID 35964746)
- [Particulate Matter results in increased abundance of Nitrates] which results in increased expression of PI4K2A mRNA (PMID 35964746)
- [Particulate Matter results in increased abundance of Nitrates] which results in increased expression of PI4KB mRNA (PMID 35964746)
- [Particulate Matter results in increased abundance of Nitrates] which results in increased expression of PIAS3 mRNA (PMID 35964746)
- [Particulate Matter results in increased abundance of Nitrates] which results in increased expression of PIAS4 mRNA (PMID 35964746)
- [Particulate Matter results in increased abundance of Nitrates] which results in increased expression of PIGT mRNA (PMID 35964746)
- [Particulate Matter results in increased abundance of Nitrates] which results in increased expression of PIN4 mRNA (PMID 35964746)
- [Particulate Matter results in increased abundance of Nitrates] which results in increased expression of PIP4K2B mRNA (PMID 35964746)
- [Particulate Matter results in increased abundance of Nitrates] which results in increased expression of PIP4K2C mRNA (PMID 35964746)
- [Particulate Matter results in increased abundance of Nitrates] which results in increased expression of PITPNA mRNA (PMID 35964746)
- [Particulate Matter results in increased abundance of Nitrates] which results in increased expression of PJA2 mRNA (PMID 35964746)
- [Particulate Matter results in increased abundance of Nitrates] which results in increased expression of PKM mRNA (PMID 35964746)
- [Particulate Matter results in increased abundance of Nitrates] which results in increased expression of PKP3 mRNA (PMID 35964746)
- [Particulate Matter results in increased abundance of Nitrates] which results in increased expression of PLA2G12A mRNA (PMID 35964746)
- [Particulate Matter results in increased abundance of Nitrates] which results in increased expression of PLCG2 mRNA (PMID 35964746)
- [Particulate Matter results in increased abundance of Nitrates] which results in increased expression of PLD4 mRNA (PMID 35964746)
- [Particulate Matter results in increased abundance of Nitrates] which results in increased expression of PLEK mRNA (PMID 35964746)
- [Particulate Matter results in increased abundance of Nitrates] which results in increased expression of PLEKHA2 mRNA (PMID 35964746)
- [Particulate Matter results in increased abundance of Nitrates] which results in increased expression of PLEKHM1 mRNA (PMID 35964746)
- [Particulate Matter results in increased abundance of Nitrates] which results in increased expression of PLEKHO1 mRNA (PMID 35964746)
- [Particulate Matter results in increased abundance of Nitrates] which results in increased expression of PLEKHO2 mRNA (PMID 35964746)
- [Particulate Matter results in increased abundance of Nitrates] which results in increased expression of PLGRKT mRNA (PMID 35964746)
- [Particulate Matter results in increased abundance of Nitrates] which results in increased expression of PLIN3 mRNA (PMID 35964746)
- [Particulate Matter results in increased abundance of Nitrates] which results in increased expression of PLRG1 mRNA (PMID 35964746)
- [Particulate Matter results in increased abundance of Nitrates] which results in increased expression of PLS1 mRNA (PMID 35964746)
- [Particulate Matter results in increased abundance of Nitrates] which results in increased expression of PMF1 mRNA (PMID 35964746)
- [Particulate Matter results in increased abundance of Nitrates] which results in increased expression of PML mRNA (PMID 35964746)
- [Particulate Matter results in increased abundance of Nitrates] which results in increased expression of PMVK mRNA (PMID 35964746)
- [Particulate Matter results in increased abundance of Nitrates] which results in increased expression of PNKP mRNA (PMID 35964746)
- [Particulate Matter results in increased abundance of Nitrates] which results in increased expression of PNN mRNA (PMID 35964746)
- [Particulate Matter results in increased abundance of Nitrates] which results in increased expression of PNPLA8 mRNA (PMID 35964746)
- [Particulate Matter results in increased abundance of Nitrates] which results in increased expression of PNRC2 mRNA (PMID 35964746)
- [Particulate Matter results in increased abundance of Nitrates] which results in increased expression of POLB mRNA (PMID 35964746)
- [Particulate Matter results in increased abundance of Nitrates] which results in increased expression of POLD1 mRNA (PMID 35964746)
- [Particulate Matter results in increased abundance of Nitrates] which results in increased expression of POLD2 mRNA (PMID 35964746)
- [Particulate Matter results in increased abundance of Nitrates] which results in increased expression of POLD3 mRNA (PMID 35964746)
- [Particulate Matter results in increased abundance of Nitrates] which results in increased expression of POLD4 mRNA (PMID 35964746)
- [Particulate Matter results in increased abundance of Nitrates] which results in increased expression of POLDIP3 mRNA (PMID 35964746)
- [Particulate Matter results in increased abundance of Nitrates] which results in increased expression of POLR1H mRNA (PMID 35964746)
- [Particulate Matter results in increased abundance of Nitrates] which results in increased expression of POLR2A mRNA (PMID 35964746)
- [Particulate Matter results in increased abundance of Nitrates] which results in increased expression of POLR2D mRNA (PMID 35964746)
- [Particulate Matter results in increased abundance of Nitrates] which results in increased expression of POLR2E mRNA (PMID 35964746)
- [Particulate Matter results in increased abundance of Nitrates] which results in increased expression of POLR2L mRNA (PMID 35964746)
- [Particulate Matter results in increased abundance of Nitrates] which results in increased expression of POLR2M mRNA (PMID 35964746)
- [Particulate Matter results in increased abundance of Nitrates] which results in increased expression of POLR3C mRNA (PMID 35964746)
- [Particulate Matter results in increased abundance of Nitrates] which results in increased expression of POMP mRNA (PMID 35964746)
- [Particulate Matter results in increased abundance of Nitrates] which results in increased expression of POP5 mRNA (PMID 35964746)
- [Particulate Matter results in increased abundance of Nitrates] which results in increased expression of POU2AF1 mRNA (PMID 35964746)
- [Particulate Matter results in increased abundance of Nitrates] which results in increased expression of POU2F2 mRNA (PMID 35964746)
- [Particulate Matter results in increased abundance of Nitrates] which results in increased expression of PPAN mRNA (PMID 35964746)
- [Particulate Matter results in increased abundance of Nitrates] which results in increased expression of PPBP mRNA (PMID 35964746)
- [Particulate Matter results in increased abundance of Nitrates] which results in increased expression of PPDPF mRNA (PMID 35964746)
- [Particulate Matter results in increased abundance of Nitrates] which results in increased expression of PPHLN1 mRNA (PMID 35964746)
- [Particulate Matter results in increased abundance of Nitrates] which results in increased expression of PPIA mRNA (PMID 35964746)
- [Particulate Matter results in increased abundance of Nitrates] which results in increased expression of PPIE mRNA (PMID 35964746)
- [Particulate Matter results in increased abundance of Nitrates] which results in increased expression of PPIF mRNA (PMID 35964746)
- [Particulate Matter results in increased abundance of Nitrates] which results in increased expression of PPIL1 mRNA (PMID 35964746)
- [Particulate Matter results in increased abundance of Nitrates] which results in increased expression of PPIL2 mRNA (PMID 35964746)
- [Particulate Matter results in increased abundance of Nitrates] which results in increased expression of PPM1B mRNA (PMID 35964746)
- [Particulate Matter results in increased abundance of Nitrates] which results in increased expression of PPM1D mRNA (PMID 35964746)
- [Particulate Matter results in increased abundance of Nitrates] which results in increased expression of PPM1G mRNA (PMID 35964746)
- [Particulate Matter results in increased abundance of Nitrates] which results in increased expression of PPM1M mRNA (PMID 35964746)
- [Particulate Matter results in increased abundance of Nitrates] which results in increased expression of PPME1 mRNA (PMID 35964746)
- [Particulate Matter results in increased abundance of Nitrates] which results in increased expression of PPP1CA mRNA (PMID 35964746)
- [Particulate Matter results in increased abundance of Nitrates] which results in increased expression of PPP1CC mRNA (PMID 35964746)
- [Particulate Matter results in increased abundance of Nitrates] which results in increased expression of PPP1R10 mRNA (PMID 35964746)
- [Particulate Matter results in increased abundance of Nitrates] which results in increased expression of PPP1R11 mRNA (PMID 35964746)
- [Particulate Matter results in increased abundance of Nitrates] which results in increased expression of PPP1R13B mRNA (PMID 35964746)
- [Particulate Matter results in increased abundance of Nitrates] which results in increased expression of PPP1R18 mRNA (PMID 35964746)
- [Particulate Matter results in increased abundance of Nitrates] which results in increased expression of PPP1R2 mRNA (PMID 35964746)
- [Particulate Matter results in increased abundance of Nitrates] which results in increased expression of PPP1R35 mRNA (PMID 35964746)
- [Particulate Matter results in increased abundance of Nitrates] which results in increased expression of PPP1R37 mRNA (PMID 35964746)
- [Particulate Matter results in increased abundance of Nitrates] which results in increased expression of PPP1R8 mRNA (PMID 35964746)
- [Particulate Matter results in increased abundance of Nitrates] which results in increased expression of PPP1R9B mRNA (PMID 35964746)
- [Particulate Matter results in increased abundance of Nitrates] which results in increased expression of PPP2CA mRNA (PMID 35964746)
- [Particulate Matter results in increased abundance of Nitrates] which results in increased expression of PPP2CB mRNA (PMID 35964746)
- [Particulate Matter results in increased abundance of Nitrates] which results in increased expression of PPP2R1A mRNA (PMID 35964746)
- [Particulate Matter results in increased abundance of Nitrates] which results in increased expression of PPP3CA mRNA (PMID 35964746)
- [Particulate Matter results in increased abundance of Nitrates] which results in increased expression of PPP3R1 mRNA (PMID 35964746)
- [Particulate Matter results in increased abundance of Nitrates] which results in increased expression of PPP4C mRNA (PMID 35964746)
- [Particulate Matter results in increased abundance of Nitrates] which results in increased expression of PPP4R3A mRNA (PMID 35964746)
- [Particulate Matter results in increased abundance of Nitrates] which results in increased expression of PPP6R1 mRNA (PMID 35964746)
- [Particulate Matter results in increased abundance of Nitrates] which results in increased expression of PQBP1 mRNA (PMID 35964746)
- [Particulate Matter results in increased abundance of Nitrates] which results in increased expression of PRCC mRNA (PMID 35964746)
- [Particulate Matter results in increased abundance of Nitrates] which results in increased expression of PRCP mRNA (PMID 35964746)
- [Particulate Matter results in increased abundance of Nitrates] which results in increased expression of PRDM2 mRNA (PMID 35964746)
- [Particulate Matter results in increased abundance of Nitrates] which results in increased expression of PRDX3 mRNA (PMID 35964746)
- [Particulate Matter results in increased abundance of Nitrates] which results in increased expression of PRDX5 mRNA (PMID 35964746)
- [Particulate Matter results in increased abundance of Nitrates] which results in increased expression of PRDX6 mRNA (PMID 35964746)
- [Particulate Matter results in increased abundance of Nitrates] which results in increased expression of PREB mRNA (PMID 35964746)
- [Particulate Matter results in increased abundance of Nitrates] which results in increased expression of PRELID1 mRNA (PMID 35964746)
- [Particulate Matter results in increased abundance of Nitrates] which results in increased expression of PRELID3B mRNA (PMID 35964746)
- [Particulate Matter results in increased abundance of Nitrates] which results in increased expression of PREP mRNA (PMID 35964746)
- [Particulate Matter results in increased abundance of Nitrates] which results in increased expression of PRKAB2 mRNA (PMID 35964746)
- [Particulate Matter results in increased abundance of Nitrates] which results in increased expression of PRKACA mRNA (PMID 35964746)
- [Particulate Matter results in increased abundance of Nitrates] which results in increased expression of PRKAG1 mRNA (PMID 35964746)
- [Particulate Matter results in increased abundance of Nitrates] which results in increased expression of PRKAR2B mRNA (PMID 35964746)
- [Particulate Matter results in increased abundance of Nitrates] which results in increased expression of PRKCB mRNA (PMID 35964746)
- [Particulate Matter results in increased abundance of Nitrates] which results in increased expression of PRKCD mRNA (PMID 35964746)
- [Particulate Matter results in increased abundance of Nitrates] which results in increased expression of PRKCSH mRNA (PMID 35964746)
- [Particulate Matter results in increased abundance of Nitrates] which results in increased expression of PRKD2 mRNA (PMID 35964746)
- [Particulate Matter results in increased abundance of Nitrates] which results in increased expression of PRMT3 mRNA (PMID 35964746)
- [Particulate Matter results in increased abundance of Nitrates] which results in increased expression of PRMT5 mRNA (PMID 35964746)
- [Particulate Matter results in increased abundance of Nitrates] which results in increased expression of PROS1 mRNA (PMID 35964746)
- [Particulate Matter results in increased abundance of Nitrates] which results in increased expression of PRPF19 mRNA (PMID 35964746)
- [Particulate Matter results in increased abundance of Nitrates] which results in increased expression of PRPF38B mRNA (PMID 35964746)
- [Particulate Matter results in increased abundance of Nitrates] which results in increased expression of PRPF4B mRNA (PMID 35964746)
- [Particulate Matter results in increased abundance of Nitrates] which results in increased expression of PRPF6 mRNA (PMID 35964746)
- [Particulate Matter results in increased abundance of Nitrates] which results in increased expression of PRPF8 mRNA (PMID 35964746)
- [Particulate Matter results in increased abundance of Nitrates] which results in increased expression of PRPS1L3 mRNA (PMID 35964746)
- [Particulate Matter results in increased abundance of Nitrates] which results in increased expression of PRPS2 mRNA (PMID 35964746)
- [Particulate Matter results in increased abundance of Nitrates] which results in increased expression of PRPSAP2 mRNA (PMID 35964746)
- [Particulate Matter results in increased abundance of Nitrates] which results in increased expression of PRR14 mRNA (PMID 35964746)
- [Particulate Matter results in increased abundance of Nitrates] which results in increased expression of PRR5 mRNA (PMID 35964746)
- [Particulate Matter results in increased abundance of Nitrates] which results in increased expression of PRRC1 mRNA (PMID 35964746)
- [Particulate Matter results in increased abundance of Nitrates] which results in increased expression of PRRC2C mRNA (PMID 35964746)
- [Particulate Matter results in increased abundance of Nitrates] which results in increased expression of PSD4 mRNA (PMID 35964746)
- [Particulate Matter results in increased abundance of Nitrates] which results in increased expression of PSMA3 mRNA (PMID 35964746)
- [Particulate Matter results in increased abundance of Nitrates] which results in increased expression of PSMA7 mRNA (PMID 35964746)
- [Particulate Matter results in increased abundance of Nitrates] which results in increased expression of PSMB10 mRNA (PMID 35964746)
- [Particulate Matter results in increased abundance of Nitrates] which results in increased expression of PSMB3 mRNA (PMID 35964746)
- [Particulate Matter results in increased abundance of Nitrates] which results in increased expression of PSMB4 mRNA (PMID 35964746)
- [Particulate Matter results in increased abundance of Nitrates] which results in increased expression of PSMB5 mRNA (PMID 35964746)
- [Particulate Matter results in increased abundance of Nitrates] which results in increased expression of PSMB6 mRNA (PMID 35964746)
- [Particulate Matter results in increased abundance of Nitrates] which results in increased expression of PSMB7 mRNA (PMID 35964746)
- [Particulate Matter results in increased abundance of Nitrates] which results in increased expression of PSMB8 mRNA (PMID 35964746)
- [Particulate Matter results in increased abundance of Nitrates] which results in increased expression of PSMB9 mRNA (PMID 35964746)
- [Particulate Matter results in increased abundance of Nitrates] which results in increased expression of PSMC1 mRNA (PMID 35964746)
- [Particulate Matter results in increased abundance of Nitrates] which results in increased expression of PSMC3 mRNA (PMID 35964746)
- [Particulate Matter results in increased abundance of Nitrates] which results in increased expression of PSMC5 mRNA (PMID 35964746)
- [Particulate Matter results in increased abundance of Nitrates] which results in increased expression of PSMD12 mRNA (PMID 35964746)
- [Particulate Matter results in increased abundance of Nitrates] which results in increased expression of PSMD13 mRNA (PMID 35964746)
- [Particulate Matter results in increased abundance of Nitrates] which results in increased expression of PSMD14 mRNA (PMID 35964746)
- [Particulate Matter results in increased abundance of Nitrates] which results in increased expression of PSMD7 mRNA (PMID 35964746)
- [Particulate Matter results in increased abundance of Nitrates] which results in increased expression of PSME2B mRNA (PMID 35964746)
- [Particulate Matter results in increased abundance of Nitrates] which results in increased expression of PSME3IP1 mRNA (PMID 35964746)
- [Particulate Matter results in increased abundance of Nitrates] which results in increased expression of PSMG1 mRNA (PMID 35964746)
- [Particulate Matter results in increased abundance of Nitrates] which results in increased expression of PSMG2 mRNA (PMID 35964746)
- [Particulate Matter results in increased abundance of Nitrates] which results in increased expression of PSMG4 mRNA (PMID 35964746)
- [Particulate Matter results in increased abundance of Nitrates] which results in increased expression of PTCD2 mRNA (PMID 35964746)
- [Particulate Matter results in increased abundance of Nitrates] which results in increased expression of PTGES3 mRNA (PMID 35964746)
- [Particulate Matter results in increased abundance of Nitrates] which results in increased expression of PTGS1 mRNA (PMID 35964746)
- [Particulate Matter results in increased abundance of Nitrates] which results in increased expression of PTK2B mRNA (PMID 35964746)
- [Particulate Matter results in increased abundance of Nitrates] which results in increased expression of PTMA mRNA (PMID 35964746)
- [Particulate Matter results in increased abundance of Nitrates] which results in increased expression of PTMS mRNA (PMID 35964746)
- [Particulate Matter results in increased abundance of Nitrates] which results in increased expression of PTPN1 mRNA (PMID 35964746)
- [Particulate Matter results in increased abundance of Nitrates] which results in increased expression of PTPN11 mRNA (PMID 35964746)
- [Particulate Matter results in increased abundance of Nitrates] which results in increased expression of PTPN12 mRNA (PMID 35964746)
- [Particulate Matter results in increased abundance of Nitrates] which results in increased expression of PTPN18 mRNA (PMID 35964746)
- [Particulate Matter results in increased abundance of Nitrates] which results in increased expression of PTPN6 mRNA (PMID 35964746)
- [Particulate Matter results in increased abundance of Nitrates] which results in increased expression of PTPRCAP mRNA (PMID 35964746)
- [Particulate Matter results in increased abundance of Nitrates] which results in increased expression of PTPRJ mRNA (PMID 35964746)
- [Particulate Matter results in increased abundance of Nitrates] which results in increased expression of PTTG1IP mRNA (PMID 35964746)
- [Particulate Matter results in increased abundance of Nitrates] which results in increased expression of PUF60 mRNA (PMID 35964746)
- [Particulate Matter results in increased abundance of Nitrates] which results in increased expression of PURB mRNA (PMID 35964746)
- [Particulate Matter results in increased abundance of Nitrates] which results in increased expression of PWP1 mRNA (PMID 35964746)
- [Particulate Matter results in increased abundance of Nitrates] which results in increased expression of PXDC1 mRNA (PMID 35964746)
- [Particulate Matter results in increased abundance of Nitrates] which results in increased expression of PXK mRNA (PMID 35964746)
- [Particulate Matter results in increased abundance of Nitrates] which results in increased expression of PYCR2 mRNA (PMID 35964746)
- [Particulate Matter results in increased abundance of Nitrates] which results in increased expression of PYCR3 mRNA (PMID 35964746)
- [Particulate Matter results in increased abundance of Nitrates] which results in increased expression of PYGB mRNA (PMID 35964746)
- [Particulate Matter results in increased abundance of Nitrates] which results in increased expression of PYGO2 mRNA (PMID 35964746)
- [Particulate Matter results in increased abundance of Nitrates] which results in increased expression of QDPR mRNA (PMID 35964746)
- [Particulate Matter results in increased abundance of Nitrates] which results in increased expression of QSOX1 mRNA (PMID 35964746)
- [Particulate Matter results in increased abundance of Nitrates] which results in increased expression of R3HDM2 mRNA (PMID 35964746)
- [Particulate Matter results in increased abundance of Nitrates] which results in increased expression of R3HDM4 mRNA (PMID 35964746)
- [Particulate Matter results in increased abundance of Nitrates] which results in increased expression of RAB10 mRNA (PMID 35964746)
- [Particulate Matter results in increased abundance of Nitrates] which results in increased expression of RAB11A mRNA (PMID 35964746)
- [Particulate Matter results in increased abundance of Nitrates] which results in increased expression of RAB1B mRNA (PMID 35964746)
- [Particulate Matter results in increased abundance of Nitrates] which results in increased expression of RAB22A mRNA (PMID 35964746)
- [Particulate Matter results in increased abundance of Nitrates] which results in increased expression of RAB24 mRNA (PMID 35964746)
- [Particulate Matter results in increased abundance of Nitrates] which results in increased expression of RAB35 mRNA (PMID 35964746)
- [Particulate Matter results in increased abundance of Nitrates] which results in decreased expression of RAB3IL1 mRNA (PMID 35964746)
